Complex: PP2A A/C-SG2NA complex
Species: Homo sapiens
Database: CORUM
Description: Since the authors did not specify serine/threonine-protein phosphatase 2A catalytic subunit we used the alpha isoform. Since the authors did not specify serine/threonine-protein phosphatase 2A regulartory subunit we used the alpha isoform.
Functions: protein dephosphorylation; calcium-mediated signaling
Cell line: transfected NIH 3T3 cells
Purification: coimmunoprecipitation
Reference: PMID 10681496

Subunits (3):
- PPP2CA (protein phosphatase 2 catalytic subunit alpha): Serine/threonine-protein phosphatase 2A catalytic subunit alpha isoform
- PPP2R1A (protein phosphatase 2 scaffold subunit Aalpha): Serine/threonine-protein phosphatase 2A 65 kDa regulatory subunit A alpha isoform
- STRN3 (striatin 3): Striatin-3
